Reaction: formaldehyde + CO2 + H(+) + succinate + Protein N6,N6-dimethyl-L-lysine = 2-oxoglutarate + O2 + Protein N6,N6,N6-trimethyl-L-lysine
Mass and charge balanced.

The same reaction in each source database:
- KEGG: Protein N6,N6,N6-trimethyl-L-lysine + 2-Oxoglutarate + Oxygen <=> Protein N6,N6-dimethyl-L-lysine + Succinate + Formaldehyde + CO2

Names: protein N6,N6,N6-trimethyl-L-lysine,2-oxoglutarate:oxygen oxidoreductase; [histone H3]-trimethyl-L-lysine(9) demethylase; [histone H3]-trimethyl-L-lysine(4) demethylase; [histone H3]-trimethyl-L-lysine(27) demethylase; [histone H3]-trimethyl-L-lysine(36) demethylase
EC numbers: 1.14.11.66 ([histone H3]-trimethyl-L-lysine(9) demethylase); 1.14.11.67 ([histone H3]-trimethyl-L-lysine(4) demethylase); 1.14.11.68 ([histone H3]-trimethyl-L-lysine(27) demethylase); 1.14.11.69 ([histone H3]-trimethyl-L-lysine(36) demethylase)
Source identifiers: KEGG R12460
MetaNetX MNXR163857
